# defensin, beta
KEGG ortholog K25606
Symbol: DEFB

Functional classification:
* KEGG Orthology (KO) > Brite Hierarchies > Protein families: signaling and cellular processes > Transporters
* Transporters > Other transporters > Pores ion channels

Genes in model organisms:
* Homo sapiens (human): DEFB131B, DEFB130B, DEFB118, 124900661, 124905442, DEFB104A, DEFB127, DEFB129, DEFB105A, DEFB106A, DEFB107A, DEFB108B, DEFB110, DEFB112, DEFB113, DEFB114, DEFB115, DEFB116, DEFB119, DEFB121, DEFB123, DEFB124, DEFB125, DEFB128, DEFB130A, DEFB132, DEFB107B, DEFB104B, DEFB106B, DEFB105B, DEFB135, DEFB136, DEFB134, DEFB109B, DEFB131A, DEFB126
* Mus musculus (house mouse): Defb15, Defb13, Defb19, Defb36, Defb20, Defb21, Defb48, Defb45, Defb22, Defb28, Defb42, Defb23, Defb26, Defb43, Defb25, Defb18, Defb47, Defb30, Defb29, Defb41, Defb12
* Rattus norvegicus (rat): Defb105a, Defb34, Defb22, Defb29, Defb23, Defb13, Defb28, Defb26, Defb24, Defb21, Defb36, Defb20, Defb27, Defb105b, Defb25, Defb15, Defb47, Defb43, Defb44, Defb49, Defb18, Defb30, Defb42, Defb17
* Danio rerio (zebrafish): defbl3

Cross-references:
* TC: 1.C.85.1

References:
* Kao CY et al. ORFeome-based search of airway epithelial cell-specific novel human [beta]-defensin genes. Am J Respir Cell Mol Biol 29:71-80 (2003) PMID:12600824
